ZAK: innate immunity interactions
Curated in InnateDB. Organism: Homo sapiens.

RPS6KA5 physically associates with ZAK (physical association). coimmunoprecipitation, epithelial cell, embryonic kidney cell line, PMID 21988832
RPS6KA5 physically associates with ZAK (physical association). pull down, epithelial cell, embryonic kidney cell line, PMID 21988832
YWHAZ physically associates with ZAK (physical association). coimmunoprecipitation, epithelial cell, embryonic kidney cell line, PMID 21988832
YWHAZ physically associates with ZAK (physical association). pull down, epithelial cell, embryonic kidney cell line, PMID 21988832